Dimethylallyl diphosphate biosynthesis in Schizosaccharomyces pombe (strain 972 / ATCC 24843) (Fission yeast)

Class: Isoprenoid biosynthesis

Sub-pathway: dimethylallyl diphosphate from isopentenyl diphosphate
Step 1 of 1: Isopentenyl-diphosphate delta-isomerase, gene idi1, UniProt Q10132, EC 5.3.3.2
  isopentenyl diphosphate => dimethylallyl diphosphate [RHEA:23284] PMID:7744766
  Cofactors: Mg(2+)
  Location: Cytoplasm. Nucleus
  Evidence for the pathway: curator inference (PMID:7744766)
